Caption: The summarization of the effect of apigenin in cSCC cell lines. After treatment with apigenin, the MAPK signaling pathway was activated gradually through the form of phosphorylation, especially the ERK1/2 pathway. Then, Phospho-MAPK from the cytoplasm to nucleus may generally downregulate the expression of Srx by inhibiting the expression of Nrf2. Then, apigenin might induce cell apoptosis in cSCC cells.
Paper: Apigenin Induced Apoptosis by Downregulating Sulfiredoxin Expression in Cutaneous Squamous Cell Carcinoma. Wenhua Wang, et al. Oxid Med Cell Longev. 2022;2022:8172866. PMC9371852, F6
Pathway figure: Apigenin Induced Apoptosis by Downregulating Sulfiredoxin Expression in Cutaneous Squamous Cell Carcinoma
